# DNA polymerase III subunit chi
KEGG ortholog K02339
Symbol: holC
EC: 2.7.7.7

[Pathways]
* DNA replication (map03030)
* Mismatch repair (map03430)
* Homologous recombination (map03440)

[Functional classification]
* KEGG Orthology (KO) > Brite Hierarchies > Protein families: genetic information processing > DNA replication proteins
* KEGG Orthology (KO) > Brite Hierarchies > Protein families: genetic information processing > DNA repair and recombination proteins
* Enzymes > 2. Transferases > 2.7  Transferring phosphorus-containing groups > 2.7.7  Nucleotidyltransferases > 2.7.7.7  DNA-directed DNA polymerase
* DNA replication proteins > Prokaryotic type > DNA Replication Elongation Factors > Elongation factors (bacterial) > DNA polymerase III holoenzyme
* DNA repair and recombination proteins > Prokaryotic type > SSBR (single strand breaks repair) > MMR (mismatch excision repair) > DNA polymerase III holoenzyme

[Genes in model organisms]
* Escherichia coli K-12 MG1655: holC
* Pseudomonas aeruginosa PAO1: holC

[Cross-references]
* COG: COG2927
* GO: 0003887

[References]
* Magdalena Coman M et al. Dual functions, clamp opening and primer-template recognition, define a key clamp loader subunit. J Mol Biol 342:1457-69 (2004) doi:10.1016/j.jmb.2004.07.097
